# Head
Organism: Homo sapiens
Source: UniProt tissue, tissue

Members (26):
1. ARHGAP23, ASXL3, BAGE, BCL9L, CABLES1, CSMD2, CTAG2, FAT2, HES2, HOPX, MAGEA1, MAGEA10, MAGEA11, MAGEA12, MAGEA2B, MAGEA3, MAGEA4, MAGEA5P, MAGEA6, MAGEA8, MAGEA9B, MIA2, MMP14, MTUS1, SAGE1, SCN9A